CNR2: pathway-derived functional interactions
Reactome functional interaction network. Organism: Homo sapiens.

CNR2 is functionally linked, without direction, to [same complex, shared input] GNAI1, GNAI2, GNAI3, GNAT3, GNB1, GNG2.
CNR2 is inhibited by (-) [inhibition] GPSM1, GPSM3.